MNXR121257: adenosine-5'-diphospho-5'-[DNA] diphosphatase

Reaction: a 5'-phospho-[DNA] (MNXM14929) + 2 H(+) (MNXM1) + AMP (MNXM728294) = an adenosine-5'-diphospho-5'-[DNA] (MNXM163254) + H2O (WATER)
Mass and charge balanced.
EC numbers: 3.6.1.71 (adenosine-5'-diphospho-5'-[DNA] diphosphatase)

The same reaction in each source database:
- MetaCyc RXN-17913: an adenosine-5'-diphospho-5'-[DNA] + H2O => AMP + a 5'-phospho-[DNA] + 2 H+
